Pathway figure: CA biosynthetic pathway starting from C3 and C5 precursors
Paper: Screening of medium constituents for clavulanic acid production by Streptomyces clavuligerus. Kaio César da Silva Rodrigues, et al. Braz J Microbiol. 2018 Oct-Dec;49(4):832-839. PMC6175696, F5
Possible Homo sapiens genes, matched automatically to the figure's text: C5, C3, PAH, CAD

Caption: CA biosynthetic pathway starting from C3 and C5 precursors. Solid lines represent steps catalyzed by known enzymes; the broken line indicates the step for which no enzyme has yet been characterized. ceaS, carboxyethylarginine synthase; gcaS, glycylclavaminate synthase; bls, β-lactam synthetase; cas, clavaminate synthase; pah, proclavaminate amidinohydrolase; cad, clavaldehyde dehydrogenase.
